Organism: Francisella tularensis subsp. mediasiatica (strain FSC147)

Member: tRNA-cytidine(32) 2-sulfurtransferase, gene ttcA (FTM_0908), UniProt B2SGI4, EC 2.8.1.-
  cytidine(32) in tRNA + S-sulfanyl-L-cysteinyl-[cysteine desulfurase] + AH2 + ATP => 2-thiocytidine(32) in tRNA + L-cysteinyl-[cysteine desulfurase] + A + AMP + diphosphate + H(+) [RHEA:57048]
  Cofactors: Mg(2+), [4Fe-4S] cluster
  Location: Cytoplasm
  Evidence for the pathway: by sequence model

Pathway: tRNA modification in Francisella tularensis subsp. mediasiatica (strain FSC147).
